Signaling pathways involved in the regulation of HSPs in bone metabolism
Role of the heat shock protein family in bone metabolism. Kai Hang, et al. Cell Stress Chaperones. 2018 Nov;23(6):1153-1164. PMC6237693, F3

The signaling pathways involved in the regulation of HSPs in bone metabolism. HSP60 induces TLR-dependent apoptosis in osteoblast lineages via activation of p38 MAPK and NF-kappaB pathways. HSP70 both positively regulates osteoclastic bone resorption via the RANKL/RANK pathway and promotes osteogenesis through activation of the ERK and Wnt/β-catenin signaling pathways. HSP90 induces the production of osteoclast-associated genes such as PU.1 and c-fos to promote the formation of osteoclasts
